Kinetic measurements of one enzymatic reaction
Homo sapiens: non-specific serine/threonine protein kinase (EC 2.7.11.1), RPS6KA3 (P51812), NFATC4 (Q14934). Source: RSK2 mediates muscle cell differentiation through regulation of NFAT3 (PMID 17213202).
  - forward direction

Reaction: ATP + NFAT3 <-> ADP + phosphorylated NFAT3 (SABIO-RK)